# Cannabinoid receptor 1 (gene CNR1, UniProt P21554, HMDBP10803, locus 6q14-q15); also called CANN6, CB-R, CB1

Organism: Homo sapiens
Location: Cell membrane; Multi-pass membrane protein
General function: Involved in G-protein coupled receptor protein signaling pathway
Specific function: Involved in cannabinoid-induced CNS effects. Acts by inhibiting adenylate cyclase. Could be a receptor for anandamide. Inhibits L-type Ca(2+) channel current. Isoform 2 and isoform 3 have altered ligand binding
Domains: 7tm_1 (PF00001)

## Associated metabolites
Anandamide; Tetrahydrocannabinol (PMID 17139284, 17016423, 12686391, 11204352, 11752352); Nabilone (PMID 17139494, 11698062, 8981483, 10575283, 8864542, 11752352); Rimonabant (PMID 8636122, 11752352)

## Gene Ontology
Component: cell part; integral to membrane; intrinsic to membrane; membrane part
Function: cannabinoid receptor activity; g-protein coupled receptor activity; transmembrane receptor activity; receptor activity; signal transducer activity; molecular transducer activity
Process: signaling; signaling pathway; cell surface receptor linked signaling pathway; g-protein coupled receptor protein signaling pathway

## References
PMID 14574404, PMID 14702039, PMID 15489334, PMID 17895407, PMID 2263478, PMID 1718258, PMID 7876112, PMID 15620723, PMID 12237474